Increase, Oxidative Stress leads to Cilia Beat Frequency, Decreased
Key event relationship 2451, AOP-Wiki
Upstream event: Increase, Oxidative Stress
Downstream event: Cilia Beat Frequency, Decreased

Taxa (evidence): Homo sapiens (high), Cavia porcellus, Oryctolagus cuniculus, Bos taurus
Life stages: All life stages
Sex: Mixed

Part of:
- Oxidative stress Leading to Decreased Lung Function (AOP 411)

Description:
Because the lung interfaces with the external environment, it is frequently exposed to airborne oxidant gases and particulates, and thus prone to oxidant-mediated cellular damage (Ciencewicki et al., 2008). Oxidant stress—through the action of exogenous and endogenous free radicals, such as super oxides, hydroxyl radicals, and hydrogen peroxides—is a common factor in lung inflammation and various respiratory diseases. The presence of redox-sensitive proteins in motile cilia suggests that oxidant stresses may impact ciliary function negatively (Price and Sisson, 2019). Indeed, exposure of human or rodent ciliated airway epithelial cells to hydrogen peroxide, acetaldehyde, ozone or cigarette smoke—all of which are known to cause oxidative stress—decreases CBF in a dose- and time-dependent manner (Bayram et al., 1998; Burman and Martin, 1986; Gosepath et al., 2000; Hastie et al., 1990; Helleday et al., 1995; Kienast et al., 1994; Knorst et al., 1994a; Min et al., 1999; Simet et al., 2010).

Weight of evidence:
Experimental studies in vitro have shown that exposure of ciliated respiratory cells directly or indirectly to sources of oxidative stress leads to decreased CBF (Burman and Martin, 1986; Wilson et al., 1987; Feldman et al., 1994; Yoshitsugu et al., 1995; Min et al., 1999), which can be reversed by treatment with antioxidants (Schmid et al., 2015). Cigarette smoke condensate, a known inducer of oxidative stress, also causes a decrease in CBF in vitro (Cohen et al., 2009), while, in human subjects exposed to different oxygen levels, oxygen stress causes a decrease in nasal CBF (Stanek et al., 1998).

Biological plausibility:
One mode of antimicrobial defense in the airway epithelium is generation of free radicals by neutrophils and monocytes/macrophages. Some microbes have also been shown to produce oxidants in significant amounts, e.g. H2O2 production by pneumococcus. Several studies have shown that oxidants, irrespective of the source (microbial or host-derived) inhibit ciliary function. Additionally, there is a large body of experimental evidence demonstrating that exposures to environmental oxidants, including volatile aldehydes, peroxides, sulfur dioxide, nitric dioxide and Diesel exhaust particles have a detrimental impact on ciliary function. Therefore, this KER is highly plausible.

Empirical evidence:
Treatment with H2O2 causes a dose-dependent decline in ciliary beat frequency (CBF) in tracheal rings from male Sprague-Dawley rats (Burman and Martin, 1986).
Exposure of nasal ciliated epithelial cells to enzymatically generated oxidants (xanthine/xanthine oxidase) was accompanied by ciliary slowing, which was maximal at the end of the experiment (4 h). After 4 h, the reduction in CBF was 37.4%. Catalase alone, or in combination with superoxide dismutase (SOD), completely protected the epithelial strips from oxidant-mediated ciliary dyskinesia. Exposure of respiratory epithelium to glucose/glucose oxidase resulted in similar effects to those obtained with the xanthine/xanthine oxidase system, with 38% and 57% CBF reduction after 4 h in systems containing 25 and 100 mU of glucose oxidase, respectively. Treatments with H2O2 and HOCl at concentrations of ≥100 µM caused dose-dependent ciliary dyskinesia after 4 h (Feldman et al., 1994).
Marked ciliary slowing was observed after exposure of human nasal epithelial cells to free radicals within the first 5 min. There was a significant difference in CBF between experimental and control groups. Pretreatment with 300 U/mL SOD or with 5 mM 3-ABA prevented CBF changes. (Min et al., 1999).
Pyocyanin dissolved in PBS produced gradual slowing of CBF in strips of normal human nasal ciliated epithelium without recovery. Ciliary dyskinesia was observed only late in the experiments when ciliostasis and epithelial disruption were also noted. In contrast, 1-hydroxyphenazine produced rapid onset of ciliary slowing, dyskinesia, and immediate ciliostasis but also some recovery of ciliary beating during the experiment (Wilson et al., 1987).
Baseline CBF was analyzed in human sinonasal epithelial cells for 4 min (time 0) followed by administration of either cigarette smoke condensate (CSC; not further specified) or DMSO for 3 min. Forskolin was then administered to the apical surface and stimulated CBF measured. Following addition of forskolin, stimulated CBF was significantly decreased in the CSC-exposed group compared to DMSO controls (Cohen et al., 2009).
Treatment of fully differentiated normal human bronchial epithelial cells with 100 nM roflumilast raised the CBF at 1 h after exposure. Subsequent air or cigarette smoke exposure increased CBF significantly in roflumilast-treated cultures (Schmid et al., 2015).
In superficial mucosae of the inferior nasal turbinates from non-smoking healthy volunteers exposed to three different oxygen concentrations—21%, 60% and 95%—for 2 h, CBF dose-dependently increased. Extending exposure to extreme oxygen concentrations to 4 h, however, decreased CBF, which is indicative of “oxygen stress” (Stanek et al., 1998).
Within 2 min of exposure of human respiratory epithelial cell monolayers to 10 µM H2O2, a decrease in CBF was observed. All cilia stopped moving within 10 min without obvious surface structural change in the ciliated cells. Catalase significantly reduced the ciliotoxic effect of H2O2 (Yoshitsugu et al., 1995).

Uncertainties and inconsistencies:
Several studies show that oxidants decrease CBF which can be reversed by addition of antioxidants, suggesting a direct effect. However, there is evidence suggesting that oxidant-mediated decreases in CBF cannot be prevented by addition of antioxidants. For example, a polycyanin-induced decrease in CBF in human nasal epithelium could be reversed by treatment with isobutylmethylxanthine and forskolin, both of which increase intracellular cAMP, and also by the cAMP analog dibutyryl cAMP, while antioxidants did not seem to have any effect on CBF (Kanthakumar et al., 1993). Like polycyanin, two other P. aeruginosa toxins, 1-hydroxyphenazine (1-HP) and rhamnolipid reduced CBF which was associated with a decrease in intracellular adenosine nucleotides (Kanthakumar et al., 1996).
Inconsistent with several studies, there are studies that suggest that exposure to cigarette smoke does not inhibit CBF. A study involving 56 human subjects (27 non-smokers and 29 smokers) showed no differences in CBF between the 2 groups. However, a decrease in nasal mucociliary clearance was observed in smokers who exhaled smoke through their noses (Stanley et al., 1986).
While several studies have shown age dependence of CBF, there is evidence that suggests otherwise (Agius et al., 1998).

Known modulating factors:
Modulating Factor (MF) | MF Specification | Effect(s) on the KER | Reference(s)
CFTR genetic dysfunction / cystic fibrosis | Mutations in CFTR gene and decreased CFTR levels lead in reduced Cl–channel activity and to compromised fluid and electrolyte transport, consequently to reduced airway surface liquid levels, thus hindering coordinated ciliary beating. | Decrease in CFTR protein activity decreases CBF (see also KERs 2440 and 2441). | Van Goor et al., 2009

Quantitative understanding:
Several studies in various species, including humans and rodents, provide evidence in support of this KER. The empirical evidence confirms both a dose- and time-dependence between the upstream KE/MIE and the downstream KE. Our quantitative understanding of this KER is therefore strong.

Response-response relationship:
Treatment of human nasal ciliated epithelial cells with 0.4 mM xanthine + 100 mU/mL xanthine oxidase—producing 159 ± 4.0 µM/h H2O2—decreased CBF by ca. 1 Hz at 1 h and ca. 2.5 Hz (37.4%) at 4 h. Catalase alone (500 U/mL), or in combination with SOD (300 U/mL ) completely protected the cells from oxidant-mediated ciliary dyskinesia (Feldman et al., 1994).
Treatment of human nasal ciliated epithelial cells with 5 mM glucose + 25 mU/mL glucose oxidase— producing 114 ± 7.7 µM/h H2O2—decreased CBF by ca. 2 Hz at 1 h and ca. 4 Hz (38%) at 4 h. The decline in CBF was even larger with 57% (approx. 6 Hz) at 4 h when 100 mU/mL glucose oxidase was used (producing 322 ± 11.5 µM/h H2O2). Catalase alone (500 U/mL) completely protected the cells from oxidant-mediated ciliary dyskinesia (Feldman et al., 1994).
Treatment of human nasal ciliated epithelial cells with H2O2 at concentrations ≥100 µM dose-dependently decreased CBF in human nasal ciliated epithelial cells, with 100 µM causing a 22.4% reduction and the maximal decrease (51.6%) seen with 500 µM H2O2 at 4 h. Adding 100 mU/mL MPO to 150 µM H2O2 enhanced the H2O2-mediated decrease in CBF (control:11.7 ±0.6 Hz; H2O2: 8.2 ± 1.1 Hz, 30% decrease; H2O2 + MPO: 5.4±0.2 Hz, 53.8% decrease). (Feldman et al., 1994).
Treatment of human nasal ciliated epithelial cells with HOCl at concentrations ≥100 µM dose-dependently decreased CBF in human nasal ciliated epithelial cells, with 100 µM causing a 26.1% reduction and 500 µM causing the maximal decrease (100%) at 4 h (Feldman et al., 1994).
Treatment of human nasal epithelial cells with 0.4 mM xanthine + 100 mU/mL xanthine oxidase decreased CBF by ca. 50% within 2 min. Addition of 300 U/mL SOD abolished this effect (Min et al., 1999).
Treatment of human nasal epithelial cells with 10 mM H2O2 decreased CBF to 36.5 ±4.4% of baseline within 5 min, with a maximal decrease in CBF of 100% seen after 10 min, whereas 1 mM H2O2 had no effect on CBF. Treatment of human nasal ciliated epithelial cells with 0.8 mM xanthine + 100 mU/mL xanthine oxidase transiently increased CBF by 12.1±1.0% from baseline. When xanthine concentration was increased to 4 and 8 mM, CBF decreased by 26.8±1.7 and 25.6±1.5%, respectively (Yoshitsugu et al., 1995).
Treatment of bovine ciliated bronchial epithelial cells with acetaldehyde, an oxidative stressor, decreased CBF in a dose-dependent manner. Significant slowing of ciliary beating by ca. 50% was observed with concentrations as low as 15-30 µM, and ciliary beating was completely abrogated at concentrations > 250 µM. Ciliary beating also decreased following treatment with 15-30 µM propionaldehyde (40-50% of control), butyraldehyde (35-65% of control), isobutyraldehyde (20-40% of control), and benzaldehyde (80-90% of control) (Sisson et al., 1991).
Exposure of rabbit tracheal explants to formaldehyde dose-dependently decreased CBF. At 66 µg formaldehyde/cm3, CBF decreased from 12.6 to 11.8 Hz; at 33 µg formaldehyde/cm3, CBF decreased from 13.0 to 10.9 Hz (Hastie et al., 1990).
Exposure of guinea pig trachea to SO2 at concentrations of 2.5-12.5 ppm for 30 min dose-dependently decreased CBF. Exposure to 2.5 ppm SO2 caused a small, non-significant decrease in mean CBF, and exposure to 5 ppm SO2 caused a 45% decrease. The greatest decrease (72 %) in mean CBF was recorded after exposure to 12.5 ppm SO2 (Knorst et al., 1994a).
Exposure of human nasal epithelial cells (cultured in Ringer’s solution) to SO2 at concentrations of 2.5-12.5 ppm for 30 min dose-dependently decreased CBF. Exposure to 2.5 ppm yielded a 42.8% decrease, whereas exposure to 12.5 ppm yielded a 96.5% decrease in CBF (Kienast et al., 1994).
A 20-min exposure to NO2, a known air pollutant, at concentrations of 1.5 or 3.5 ppm did not affect CBF in healthy human subjects at 45 min post-exposure (Helleday et al., 1995).
Exposure of human bronchial epithelial cells from healthy volunteers to 10, 50, and 100 µg/mL Diesel exhaust particles (DEP) significantly decreased CBF by 15.9%, 31.0%, and 55.5%, respectively, from baseline after 24 h (Bayram et al., 1998).
A 4-week exposure of human nasal epithelial cells to 100 µg/m3 ozone had no effect on CBF, whereas 5- and 10-times that concentration significantly decreased CBF (-11.1% at 500 µg/m3; -33.3% at 1000 µg/m3) (Gosepath et al., 2000).
Baseline CBF in tracheal rings from C57Bl/6 mice exposed to cigarette smoke (whole body exposure to mainstream and sidestream cigarette smoke via inhalation from 1R1 reference cigarettes, at 150 mg/m3 total particulate matter for 2 h/day, 5 days/week, for up to 1 year) for 1.5 to 3 months was slightly, but not significantly, increased (∼1 Hz). After 6 months of smoke exposure, however, baseline CBF significantly decreased (∼2–3 Hz) (Simet et al., 2010).

Time scale:
Treatment of human nasal ciliated epithelial cells with 0.4 mM xanthine + 100 mU/mL xanthine oxidase decreased CBF over time, with a noticeable decrease by ca. 1 Hz at 1 h and a maximal decrease of 37.4% reached at 4 h (Feldman et al., 1994).
Treatment of human nasal ciliated epithelial cells with 5 mM glucose + 25 mU/mL glucose oxidase decreased CBF by ca. 2 Hz at 1 h and a maximal decrease of ca. 4 Hz (38%) at 2 h, that did not change until the end of the experiment at 4 h. When 100 mU/mL glucose oxidase was used, CBF decreased by ca. 2 Hz at 1 h, 4 Hz at 2 h, 5.5 Hz at 3 h, reaching a maximum of 57% (approx. 6 Hz) at 4 h (Feldman et al., 1994).
Treatment of human nasal epithelial cells with 0.4 mM xanthine + 100 mU/mL xanthine oxidase decreased CBF maximally by ca. 50% within 2 min, after which it began to increase again, reaching approx. 80% of the baseline value after 30 min (Min et al., 1999).
Treatment of human nasal ciliated epithelial cells with 0.8 mM xanthine + 100 mU/mL xanthine oxidase transiently increased CBF by 12.1±1.0% from baseline within 15 s, after which it rapidly returned to baseline levels (within 30 min). When xanthine concentrations were increased to 4 and 8 mM, CBF decreased by 26.8±1.7 and 25.6±1.5%, respectively (Yoshitsugu et al., 1995).
Treatment of bovine ciliated bronchial epithelial cells with acetaldehyde reduced CBF rapidly, with a significant drop in CBF occurring within 30 s and a maximal decrease by 3 min (Sisson et al., 1991).
Exposure of rabbit tracheal explants to formaldehyde time-dependently decreased CBF: At 66 µg/cm3, CBF decreased from 12.6 to 11.8 Hz immediately upon addition of HCHO to complete cessation of beating by 10 min. At 33 µg/cm3, CBF decreased from 13.0 to 10.9 Hz by 30 min (Hastie et al., 1990).
At 24 h following a 4-h exposure of healthy human subjects to 3.5 ppm NO2, there was a significant elevation in CBF from 12.4±0.9 Hz (at baseline, pre-exposure) to 13.8±0.8 Hz (Helleday et al., 1995).
Exposure of human bronchial epithelial cells to DEP significantly decreased CBF from 2 h onward after incubation with 50 to 100 µg/mL DEP and from 6 hours onward after incubation with 10 µg/mL DEP (Bayram et al., 1998).
A 4-week exposure of human nasal epithelial cells to ozone significantly reduced CBF, with effects becoming noticeable at the higher concentrations (-7.1% at 500 µg/m3;
-10.3% at 1000 µg/m3) after 2 weeks of exposure and a maximal decrease after 4 weeks (-11.1% at 500 µg/m3; -33.3% at 1000 µg/m3) (Gosepath et al., 2000).

Feedback loops:
Unknown

Taxonomic applicability:
Age-dependent decreases in CBF have been demonstrated in several species (e.g. guinea pigs, mice, and human) (Bailey et al., 2014; Grubb et al., 2016; Ho et al., 2001; Joki and Saano, 1997; Paul et al., 2013).
Female hormones, i.e. progesterone and estrogen, have been shown to have direct effect on CBF, i.e., progesterone reduces CBF, 17β-estradiol and progesterone receptor antagonists counteract progesterone effects, but estradiol alone has also been shown to have no effect on CBF. However, the mechanism by which these hormones modulate CBF is yet to be elucidated (Jain et al., 2012; Jia et al., 2011).

References:
Agius, A.M., Smallman, L.A., and Pahor, A.L. (1998). Age, smoking and nasal ciliary beat frequency. Clin. Otolaryngol. Allied Sci. 23, 227-230.
Bailey, K.L., Bonasera, S.J., Wilderdyke, M., Hanisch, B.W., Pavlik, J.A., Devasure, J., et al. (2014). Aging causes a slowing in ciliary beat frequency, mediated by PKCε. Am. J. Physiol. Lung Cell. Mol. Physiol. 306, L584-L589.
Bayram, H., Devalia, J.L., Khair, O.A., Abdelaziz, M.M., Sapsford, R.J., Sagai, M., et al. (1998). Comparison of ciliary activity and inflammatory mediator release from bronchial epithelial cells of nonatopic nonasthmatic subjects and atopic asthmatic patients and the effect of diesel exhaust particles in vitro. J. Allergy Clin. Immunol. 102, 771-782.
Burman, W.J., and Martin, W.J. (1986). Oxidant-Mediated Ciliary Dysfunction: Possible Role in Airway Disease. Chest 89, 410-413.
Ciencewicki, J., Trivedi, S., and Kleeberger, S.R. (2008). Oxidants and the pathogenesis of lung diseases. J. Allergy Clin. Immunol. 122, 456-470.
Cohen, N.A., Zhang, S., Sharp, D.B., Tamashiro, E., Chen, B., Sorscher, E.J., et al. (2009). Cigarette smoke condensate inhibits transepithelial chloride transport and ciliary beat frequency. Laryngoscope 119, 2269-2274.
Feldman, C., Anderson, R., Kanthakumar, K., Vargas, A., Cole, P.J., and Wilson, R. (1994). Oxidant-mediated ciliary dysfunction in human respiratory epithelium. Free Radic. Biol. Med. 17, 1-10.
Gosepath, J., Schaefer, D., Brommer, C., Klimek, L., Amedee, R.G., and Mann, W.J. (2000). Subacute effects of ozone exposure on cultivated human respiratory mucosa. Am. J. Rhinol. 14, 411-418.
Grubb, B.R., Livraghi-Butrico, A., Rogers, T.D., Yin, W., Button, B. and Ostrowski, L.E. (2016). Reduced mucociliary clearance in old mice is associated with a decrease in Muc5b mucin. Am. J. Physiol. Lung Cell. Mol. Physiol. 310, L860-L867.
Hastie, A.T., Patrick, H., and Fish, J.E. (1990). Inhibition and recovery of mammalian respiratory ciliary function after formaldehyde exposure. Toxicol. Appl. Pharmacol. 102, 282-291.
Helleday, R., Huberman, D., Blomberg, A., Stjernberg, N., and Sandstrom, T. (1995). Nitrogen dioxide exposure impairs the frequency of the mucociliary activity in healthy subjects. Eur. Respir. J. 8, 1664-1668.
Ho, J.C., Chan, K.N., Hu, W.H., Lam, W.K., Zheng, L., Tipoe, G.L., et al. (2001). The Effect of Aging on Nasal Mucociliary Clearance, Beat Frequency, and Ultrastructure of Respiratory Cilia. Am. J. Respir. Crit. Care Med. 163, 983-988.
Jain, R., Ray, J.M., Pan, J.-H. and Brody, S.L. (2012). Sex hormone-dependent regulation of cilia beat frequency in airway epithelium. Am. J. Respir. Crit. Care Med. 46, 446-453.
Jia, S., Zhang, X., He, D.Z., Segal, M., Berro, A., Gerson, T., et al., 2011. Expression and Function of a Novel Variant of Estrogen Receptor–α36 in Murine Airways. Am. J. Respir. Cell Mol. Biol. 45, 1084-1089.
Joki, S. and Saano, V. (1997). Influence of ageing on ciliary beat frequency and on ciliary response to leukotriene D4 in guinea‐pig tracheal epithelium. Clin. Exp. Pharmacol. Physiol. 24, 166-169.
Kanthakumar, K., Taylor, G., Cundell, D., Dowling, R., Johnson, M., Cole, P., et al. (1996). The effect of bacterial toxins on levels of intracellular adenosine nucleotides and human ciliary beat frequency. Pulm. Pharmacol. 9, 223-230.
Kanthakumar, K., Taylor, G., Tsang, K., Cundell, D., Rutman, A., Smith, S., et al. (1993). Mechanisms of action of Pseudomonas aeruginosa pyocyanin on human ciliary beat in vitro. Infect. Immun. 61, 2848-2853.
Kienast, K., Riechelmann, H., Knorst, M., Schlegel, J., Müller-Quernheim, J., Schellenbergt, J., et al. (1994). An experimental model for the exposure of human ciliated cells to sulfur dioxide at different concentrations. The clinical investigator 72, 215-219.
Knorst, M.M., Kienast, K., Riechelmann, H., Müller-Quernheim, J., and Ferlinz, R. (1994). Effect of sulfur dioxide on mucociliary activity and ciliary beat frequency in guinea pig trachea. Int. Arch. Occup. Environ. Health 65, 325-328.
Min, Y.-G., Ohyama, M., Lee, K.S., Rhee, C.-S., Oh, S.H., Sung, M.-W., et al. (1999). Effects of free radicals on ciliary movement in the human nasal epithelial cells. Auris Nasus Larynx 26, 159-163.
Paul, P., Johnson, P., Ramaswamy, P., Ramadoss, S., Geetha, B. and Subhashini, A.S. (2013). The Effect of Ageing on Nasal Mucociliary Clearance in Women: A Pilot Study. ISRN Pulmonology 2013, 5.
Price, M.E., and Sisson, J.H. (2019). Redox regulation of motile cilia in airway disease. Redox. Biol. 27, 101146-101146.
Schmid, A., Baumlin, N., Ivonnet, P., Dennis, J.S., Campos, M., Krick, S., et al. (2015). Roflumilast partially reverses smoke-induced mucociliary dysfunction. Respir. Res. 16, 135.
Simet, S.M., Sisson, J.H., Pavlik, J.A., DeVasure, J.M., Boyer, C., Liu, X., et al. (2010). Long-term cigarette smoke exposure in a mouse model of ciliated epithelial cell function. Am. J. Respir. Cell Mol. Biol. 43, 635-640.
Sisson, J.H., Tuma, D.J., and Rennard, S.I. (1991). Acetaldehyde-mediated cilia dysfunction in bovine bronchial epithelial cells. Am. J. Physiol. 260, L29-36.
Stanek, A., Brambrink, A., Latorre, F., Bender, B., and Kleemann, P. (1998). Effects of normobaric oxygen on ciliary beat frequency of human respiratory epithelium. Br. J. Anaesth. 80, 660-664.
Stanley, P., Wilson, R., Greenstone, M., MacWilliam, L., and Cole, P. (1986). Effect of cigarette smoking on nasal mucociliary clearance and ciliary beat frequency. Thorax 41, 519-523.
Van Goor, F., S. Hadida, P. D. Grootenhuis, B. Burton, D. Cao, T. Neuberger, A. Turnbull, A. Singh, J. Joubran, A. Hazlewood, J. Zhou, J. McCartney, V. Arumugam, C. Decker, J. Yang, C. Young, E. R. Olson, J. J. Wine, R. A. Frizzell, M. Ashlock, and P. Negulescu. 2009. "Rescue of CF airway epithelial cell function in vitro by a CFTR potentiator, VX-770." Proc Natl Acad Sci U S A 106 (44): 18825-30. https://doi.org/10.1073/pnas.0904709106.
Wilson, R., Pitt, T., Taylor, G., Watson, D., MacDermot, J., Sykes, D., et al. (1987). Pyocyanin and 1-hydroxyphenazine produced by Pseudomonas aeruginosa inhibit the beating of human respiratory cilia in vitro. J. Clin. Investig. 79, 221-229.
Yoshitsugu, M., Matsunaga, S., Hanamure, Y., Rautiainen, M., Ueno, K., Miyanohara, T., et al. (1995). Effects of oxygen radicals on ciliary motility in cultured human respiratory epithelial cells. Auris Nasus Larynx 22, 178-185.